guca1d (ZFIN:ZDB-GENE-040724-231)
Organism: Danio rerio
Type: Gene Ontology causal activity model

Annotated activities:
- guca1d has calcium ion binding [direct assay: PMID 26061947]
- guca1d has calcium sensitive guanylate cyclase activator activity [direct assay: PMID 23940527]